# PdxR - Bacillales

Organism: Bacillales
Source: RegPrecise 3
Regulator type: Transcription factor
Genomes: Bacillus clausii KSM-K16 (2 genes); Oceanobacillus iheyensis HTE831 (2 genes)
Most common sites: TCTGACCT-(16)-ACTGACAC-(8)-TGGTCAGT, ACTGACCT-(16)-ATTGGCAC-(8)-ATATCAAT

Regulated gene orthologs, most conserved first:
- pdxS (Pyridoxine biosynthesis glutamine amidotransferase, synthase subunit (EC 2.4.2.-)): 2 of 2 genomes (ABC0451, OB2687)
- pdxT (Pyridoxine biosynthesis glutamine amidotransferase, glutaminase subunit (EC 2.4.2.-)): 2 of 2 genomes (ABC0452, OB2686)

Biological process: Pyridoxine biosynthesis
Effector: Pyridoxal-5-phosphate
Regulator family: GntR/MocR
